A biochemical reaction

Equation:
2-Dehydro-3-deoxy-L-rhamnonate + NAD+ <=> 2,4-Diketo-3-deoxy-L-fuconate + NADH + H+

Compounds:
- NAD+ (C00003, C21H28N7O14P2)
- NADH (C00004, C21H29N7O14P2)
- H+ (C00080, H)
- 2-Dehydro-3-deoxy-L-rhamnonate (C03979, C6H10O5)
- 2,4-Diketo-3-deoxy-L-fuconate (C20781, C6H8O5)

Substrate-product pairs:
- 2-Dehydro-3-deoxy-L-rhamnonate / 2,4-Diketo-3-deoxy-L-fuconate (RC00089)

Pathways:
- Fructose and mannose metabolism (map00051)
- Metabolic pathways (map01100)
- Microbial metabolism in diverse environments (map01120)

Name of this reaction: 2-dehydro-3-deoxy-L-rhamnonate:NAD+ 4-oxidoreductase
KEGG reaction R11339

Enzymes:
- 2-dehydro-3-deoxy-L-rhamnonate dehydrogenase (NAD+) (EC 1.1.1.401)

Orthologs:
- 2-dehydro-3-deoxy-L-rhamnonate dehydrogenase (NAD+) (lra5, K21883)

Cross-references:
- RHEA: 36502
